Cartoon of Wnt signaling pathway contributed by []
A pedagogical walkthrough of computational modeling and simulation of Wnt signaling pathway using static causal models in MATLAB. Shriprakash Sinha. EURASIP J Bioinform Syst Biol. 2017 Dec;2017:1. PMC4977324, Fig. 1

A cartoon of Wnt signaling pathway contributed by []. Part a represents the destruction of β-catenin leading to the inactivation of the Wnt target gene. Part b represents activation of Wnt target gene

Automatic matches of the figure's words to Homo sapiens gene names (unchecked): WNT1, GSK3B, WNT2, WNT4, WNT5A, WIF1, AXIN2, WNT3, GSK3A, WNT6, WNT16, FZD9, DVL3, WNT2B, WNT9A, WNT9B, WNT7A, FZD2, FZD10, AXIN1, FZD8, WNT10B, CSNK1A1, DVL1, DVL2, FZD1, WNT10A, WNT5B, WNT3A, WNT8B, FZD4, APC, WNT8A, FZD6, FZD5, WNT11, WNT7B, FZD7, FZD3
